Pathway figure: Progressive accumulation of transcriptional alterations during the progression of T2D reduces adipocyte thermogenic capacity
Paper: Transcriptional dynamics in type 2 diabetes progression is linked with circadian, thermogenic, and cellular stress in human adipose tissue. Irais Rivera-Alvarez, et al. Commun Biol. 2025;8(NA). PMC11890630, F8
Candidate Homo sapiens genes, from OCR of the figure and alias matching: TRPV4, PPARGC1A, NPR3, NPR1, MAX, RELA, SIRT1, LRPPRC, CLOCK, PLN, HDAC11, BMAL1, RORB, CIART, HDAC4, CIDEA, NLRP3, ASF1A, CPT1B, PTEN, BAX, BAK1, NR4A1, EDNRA, DIABLO, PDE3A, PER2, PACS1, RYR3, RYR1, CASQ2

Caption: a Chronic inflammation under obese conditions, alters circadian gene expression through interferon-mediated responses of IRFs.In consequence, induces the expression of the NFKB p65 subunit RELA and the core clock transcription factor MAX at stages S2 and S3, disrupting the circadian translational transcriptional feedback loop (TTFL) mechanism55,58 and affecting the expression of key CCGs. MAX, further exacerbates cellular dysfunction by repressing NPR1 and PLN, disrupting the pro-thermogenic cGMP signaling pathway65,131 and impairing the Ca2+ cycling of the SERCA2-mediated futile cycle102. The Ca2+ channel TRPV4 inhibits the expression of PPARGC1A and induces inflammation72, which, in turn, activates the STATs transcription factors, inducing NLRP3-inflammasome and pro-apoptotic genes, leading to a mitochondrial-to-nucleus retrograde signaling (MTNRS), contributing to reduced mitochondrial oxidative capacity73,132. In later stages, MAX may negatively regulate SIRT1-mediated activation of PPARGC1A68,104–107 and the inhibition of the NLRP3-inflammasome133,134. Chromatin remodelers further regulate thermogenic and senescence-related genes28,29. b Environmental conditions induce a pro-inflammatory cascade, propelling a self-perpetuating vicious cycle that promotes cellular dysfunction, amplifies inflammation, and accumulates cellular and molecular defects, thereby exacerbating the progression of T2D
